Organism: Homo sapiens
Source: CollecTRI2
Regulator class: other regulator or complex
Content: signed links from curated resources and from text mining of abstracts (ExTRI2); counts in brackets are statements of an increase or a decrease

Targets with no sign in the literature, given a positive sign by the database's default rules (1):
- TP53 (tumor protein p53): GOA

Regulator: MTFR2 (mitochondrial fission regulator 2)
